Possible Homo sapiens genes, matched automatically to the figure's text: FGF2, FGF10, FGFR1, FGF9, FGF8

Paper: PMC3926427
Pathway figure: Targeting Fibroblast Growth Factor Pathways in Prostate Cancer
